Curated chemical-gene interactions, Comparative Toxicogenomics Database
Organism: Homo sapiens

The compound analog binds to protein:
- MTNR1A, MTNR1B (PMID 11063602)

The compound analog results in decreased activity of protein:
- CYP11B2 (PMID 16246562)

Compound: Acenaphthenes (MeSH D000073)
